SBML model, repository sybila/casq-fork: aeon_models model_map3 (part 1 of 5)

Organism: Homo sapiens

Created by CaSQ 1.3.1


Species
- NFKB1-RELA-IKB complex_complex: symbol csa2; levels 0-1; UniProt P25963 NFKBIA; UniProt P19838 NFKB1; UniProt Q04206 RELA
- NFKB1-RelA-IKB complex_complex: symbol csa3; levels 0-1; fixed; UniProt P25963 NFKBIA; UniProt P19838 NFKB1; UniProt Q04206 RELA
- IkB kinase complex_complex: symbol csa4; levels 0-1; UniProt O15111 CHUK; UniProt O14920 IKBKB; UniProt Q9Y6K9 IKBKG
- FAK1-SRC complex_complex: symbol csa14; levels 0-1; UniProt Q05397 PTK2; UniProt P12931 SRC
- CAS-CRK complex_complex: symbol csa15; levels 0-1; UniProt P56945 BCAR1; UniProt P46108 CRK
- Complex (HBEGF/EGFR)_complex: symbol csa7; levels 0-1; UniProt P00533 EGFR
- SHC1-GRB2-SOS1_complex: symbol csa8; levels 0-1
- Complex (GRB2/SOS1)_complex_CELL: symbol csa11; levels 0-1; UniProt P62993 GRB2; UniProt Q07889 SOS1
- p52SHC1-GRB2-SOS1_complex: symbol csa10; levels 0-1
- Complex (GRB2/SOS1)_complex_CELL_1: symbol csa9; levels 0-1; UniProt P62993 GRB2; UniProt Q07889 SOS1
- IRS-1-GRB2-SOS1_complex: symbol csa13; levels 0-1
- p46SHC1-GRB2-SOS1_complex: symbol csa12; levels 0-1
- NFKB/RELA heterodimer_complex: symbol csa6; levels 0-1; UniProt P19838 NFKB1; UniProt Q04206 RELA
- E-cadherin/_beta_-catenin_complex: symbol csa29; levels 0-1; UniProt P35222 CTNNB1; UniProt P12830 CDH1
- IRS1 / PI3K association_complex: symbol csa19; levels 0-1
- PI3K Class I_complex: symbol csa20; levels 0-1; UniProt P27986 PIK3R1; UniProt P42338 PIK3CB
- AKT1-PIP3_complex_CELL: symbol csa21; levels 0-1
- mTORC1 complex_complex_CELL: symbol csa25; levels 0-1; UniProt P42345 MTOR; UniProt Q9BVC4 MLST8; UniProt Q8N122 RPTOR
- mTORC1 complex_complex_CELL_1: symbol csa26; levels 0-1; fixed; UniProt P42345 MTOR; UniProt Q9BVC4 MLST8; UniProt Q8N122 RPTOR
- mTORC2 complex_complex: symbol csa28; levels 0-1; fixed; UniProt P42345 MTOR; UniProt Q9BVC4 MLST8; UniProt Q6R327 RICTOR; UniProt Q9BPZ7 MAPKAP1
- AKT1-PIP3_complex_CELL_1: symbol csa22; levels 0-1
- PDK1-PIP3_complex: symbol csa24; levels 0-1
- 4E-BP1/EIF4E complex_complex: symbol csa27; levels 0-1; fixed; UniProt Q13541 EIF4EBP1; UniProt P06730 EIF4E
- AKT1-PIP3_complex_CELL_2: symbol csa23; levels 0-1
- NFKB1/RELA heterodimer_complex: symbol csa33; levels 0-1; UniProt P19838 NFKB1; UniProt Q04206 RELA
- AP1 (FOS+JUN)_complex: symbol csa34; levels 0-1; UniProt P01100 FOS; UniProt P05412 JUN
- _beta_-catenin/TCF-4_complex: symbol csa35; levels 0-1; UniProt P35222 CTNNB1; UniProt Q9NQB0 TCF7L2
- JUN+ATF2 _complex: symbol csa36; levels 0-1; UniProt P05412 JUN; UniProt P15336 ATF2
- CCK-CCK1R_complex: symbol csa39; levels 0-1
- CCK1R (inactive)_complex: symbol csa41; levels 0-1
- CCK1R (active)_complex: symbol csa40; levels 0-1
- G_alpha_s_beta_gamma__complex: symbol csa47; levels 0-1; fixed; UniProt P63092 GNAS
- G_alpha_S__complex: symbol csa46; levels 0-1; UniProt P63092 GNAS
- FAK2-SRC-CRK complex_complex: symbol csa72; levels 0-1; UniProt Q14289 PTK2B; UniProt P12931 SRC; UniProt P46108 CRK
- FAK2-SRC complex_complex_CELL: symbol csa71; levels 0-1; UniProt Q14289 PTK2B; UniProt P12931 SRC
- FAK2-SRC complex_complex_CELL_1: symbol csa49; levels 0-1; UniProt Q14289 PTK2B; UniProt P12931 SRC
- active CCK2R/_beta_-arrestin complex_complex: symbol csa54; levels 0-1
- G Protein complex_complex: symbol csa1; levels 0-1; UniProt P29992 GNA11; UniProt P62873 GNB1; UniProt P59768 GNG2; CHEBI:17552
- active CCK2R/Beta-arrestin complex_complex: symbol csa55; levels 0-1
- G_alpha_13_complex: symbol csa56; levels 0-1; UniProt Q14344 GNA13; CHEBI:15996
- c-RAF/14-3-3 complex_complex: symbol csa60; levels 0-1; fixed; UniProt P04049 RAF1; UniProt P31946 YWHAB
- HuR-IL8_complex: symbol csa62; levels 0-1
- HuR-COX2_complex: symbol csa61; levels 0-1
- G_beta_gamma__complex: symbol csa63; levels 0-1; UniProt P62873 GNB1; UniProt P59768 GNG2
- G_alpha_13_beta_gamma__complex: symbol csa57; levels 0-1; fixed; UniProt Q14344 GNA13; UniProt P62873 GNB1; UniProt P59768 GNG2; CHEBI:17552
- FAK1-SRC-p190GEF complex_complex: symbol csa64; levels 0-1; UniProt Q05397 PTK2; UniProt P12931 SRC; UniProt Q8N1W1 ARHGEF28
- PKA Holoenzyme II_complex: symbol csa66; levels 0-1; UniProt P13861 PRKAR2A; UniProt P31323 PRKAR2B; UniProt P17612 PRKACA; UniProt P22694 PRKACB; UniProt P22612 PRKACG
- PKA Holoenzyme I_complex: symbol csa65; levels 0-1; UniProt P10644 PRKAR1A; UniProt P31321 PRKAR1B; UniProt P17612 PRKACA; UniProt P22694 PRKACB; UniProt P22612 PRKACG
- PKA-R1_complex: symbol csa67; levels 0-1
- PKA-R2_complex: symbol csa68; levels 0-1
- BAD/BCL2_br_heterodimer_complex_Mitochondria: symbol csa16; levels 0-1; UniProt Q92934 BAD; UniProt P10415 BCL2
- BAX/MCL1_br_heterodimer_complex: symbol csa80; levels 0-1; UniProt Q07812 BAX; UniProt Q07820 MCL1
- BAX/BCL2L1_br_heterodimer_complex: symbol csa17; levels 0-1; UniProt Q07812 BAX; UniProt Q07817 BCL2L1
- BAD/BCL2_br_heterodimer_complex_Mitochondria_1: symbol csa69; levels 0-1; UniProt Q92934 BAD; UniProt P10415 BCL2
- FAK2-SRC-GRB2 complex_complex: symbol csa73; levels 0-1; UniProt Q14289 PTK2B; UniProt P12931 SRC; UniProt P62993 GRB2
- BAD/BCL2L1_br_heterodimer_complex_Mitochondria: symbol csa74; levels 0-1; UniProt Q92934 BAD; UniProt Q07817 BCL2L1
- BAD/BCL2L1_br_heterodimer_complex_Mitochondria_1: symbol csa75; levels 0-1; UniProt Q92934 BAD; UniProt Q07817 BCL2L1
- G_alpha_ _q complex_complex: symbol csa77; levels 0-1; UniProt P29992 GNA11; CHEBI:15996
- HRAS-GTP_complex: symbol csa78; levels 0-1; UniProt P01112 HRAS
- HRAS-GDP_complex: symbol csa79; levels 0-1; UniProt P01112 HRAS
- BAX/BCL2_br_heterodimer_complex: symbol csa18; levels 0-1; UniProt Q07812 BAX; UniProt P10415 BCL2
- Ca_CaM_complex_CELL: symbol csa84; levels 0-1
- Ca_CaM_complex_CELL_1: symbol csa85; levels 0-1
- Ca^_2+_endsuper__ion: symbol sa2; levels 0-1; CHEBI:39124
- PKC_eta_: symbol sa3; levels 0-1; UniProt P24723 PRKCH
- Novel_br_ PKC: symbol sa5; levels 0-1
- PKC_delta__phosphorylated: symbol sa6; levels 0-1
- IP_3_R_phosphorylated: symbol sa7; levels 0-1; UniProt Q14643 ITPR1
- IP_3_R: symbol sa8; levels 0-1; UniProt Q14643 ITPR1
- PLC_beta: symbol sa11; levels 0-1; UniProt Q9NQ66 PLCB1
- IP3_simple_molecule: symbol sa12; levels 0-1
- DAG_simple_molecule: symbol sa13; levels 0-1; CHEBI:17815
- GTP_simple_molecule: symbol sa14; levels 0-1; fixed; CHEBI:15996
- GDP_simple_molecule: symbol sa15; levels 0-1; CHEBI:17552
- PKC_alpha_: symbol sa17; levels 0-1; UniProt P17252 PRKCA
- PLC_gamma_1_phosphorylated_phosphorylated_phosphorylated_phosphorylated: symbol sa18; levels 0-1; UniProt P19174 PLCG1
- PI4,5-P_2_simple_molecule: symbol sa19; levels 0-1; fixed
- CCK2R_phosphorylated_phosphorylated_phosphorylated_phosphorylated_phosphorylated_phosphorylated_phosphorylated_phosphorylated_phosphorylated_phosphorylated_phosphorylated_phosphorylated: symbol sa22; levels 0-1; UniProt P32239 CCKBR
- PKC_alpha__phosphorylated: symbol sa25; levels 0-1
- PKC_delta_: symbol sa26; levels 0-1; UniProt Q05655 PRKCD
- PKC_epsilon_: symbol sa27; levels 0-1; UniProt Q02156 PRKCE
- PKC_zeta_: symbol sa29; levels 0-1; UniProt Q05513 PRKCZ
- Atypical_br_ PKC: symbol sa33; levels 0-1
- Conventional_br_ PKC: symbol sa34; levels 0-1
- PKC: symbol sa38; levels 0-1
- PKC_beta_: symbol sa39; levels 0-1; UniProt P05771 PRKCB
- PRKD1_phosphorylated_phosphorylated: symbol sa41; levels 0-1; UniProt Q15139 PRKD1
- TAK1: symbol sa58; levels 0-1; UniProt P49116 NR2C2
- MAP3K14_phosphorylated: symbol sa61; levels 0-1; UniProt Q99558 MAP3K14
- IKB_alpha__phosphorylated_phosphorylated: symbol sa62; levels 0-1; UniProt P25963 NFKBIA
- Signal_br_ peptidase: symbol sa75; levels 0-1; fixed
- Progastrin_br_@ER - Golgi: symbol sa76; levels 0-1
- Preprogastrin_br_@ER: symbol sa77; levels 0-1; fixed
- G34-Gly_sulfated: symbol sa80; levels 0-1; UniProt P01350 GAST
- Carboxypeptidase E: symbol sa81; levels 0-1; fixed; UniProt P16870 CPE
- Prohormone_br_ convertase: symbol sa82; levels 0-1; fixed
- G17 - Gly_sulfated: symbol sa84; levels 0-1; UniProt P01350 GAST
- G34_sulfated: symbol sa85; levels 0-1; UniProt P01350 GAST
- PAM: symbol sa86; levels 0-1; fixed
- G17_sulfated_default_compartment: symbol sa89; levels 0-1; UniProt P01350 GAST
-  HBEGF: symbol sa90; levels 0-1; UniProt Q99075 HBEGF
- Pro HBEGF: symbol sa91; levels 0-1; UniProt Q99075 HBEGF
- MMP3: symbol sa92; levels 0-1; UniProt P08254 MMP3
- SRC_br_@G_alpha_q_phosphorylated_phosphorylated: symbol sa95; levels 0-1; UniProt P12931 SRC
- p54 SRC_phosphorylated: symbol sa96; levels 0-1; UniProt P12931 SRC
- p60 SRC_phosphorylated: symbol sa97; levels 0-1; UniProt P12931 SRC
- p62 SRC: symbol sa98; levels 0-1; UniProt P12931 SRC
- p66 SHC1_phosphorylated: symbol sa99; levels 0-1; UniProt P29353 SHC1
- p46 SHC1_phosphorylated: symbol sa100; levels 0-1; UniProt P29353 SHC1
- p52 SHC1_phosphorylated: symbol sa101; levels 0-1; UniProt P29353 SHC1
- p66 SHC1: symbol sa102; levels 0-1; UniProt P29353 SHC1
- p52 SHC1: symbol sa104; levels 0-1; UniProt P29353 SHC1
- SHC3: symbol sa105; levels 0-1; UniProt Q92529 SHC3
- SHC2: symbol sa106; levels 0-1; UniProt P98077 SHC2
- SHC1: symbol sa107; levels 0-1; UniProt P29353 SHC1
- SHC1_br_@EGFR_phosphorylated: symbol sa108; levels 0-1; UniProt P29353 SHC1
- GRB2: symbol sa109; levels 0-1; UniProt P62993 GRB2
- SOS1: symbol sa110; levels 0-1; fixed; UniProt Q07889 SOS1
- FAK1_phosphorylated: symbol sa111; levels 0-1; fixed; UniProt Q05397 PTK2
- CRK: symbol sa115; levels 0-1; fixed; UniProt P46108 CRK
- CAS_phosphorylated_phosphorylated: symbol sa116; levels 0-1; UniProt P56945 BCAR1
- Paxillin_phosphorylated_phosphorylated: symbol sa119; levels 0-1; UniProt P49023 PXN
- RHOA-GDP: symbol sa120; levels 0-1; UniProt P61586 RHOA
- GEF: symbol sa123; levels 0-1; fixed
- LARG: symbol sa124; levels 0-1
- RAC1-GDP: symbol sa125; levels 0-1; UniProt P63000 RAC1
- GAP: symbol sa126; levels 0-1; fixed
- RAC1-GTP: symbol sa129; levels 0-1; UniProt P63000 RAC1
- RHOA-GTP: symbol sa133; levels 0-1; UniProt P61586 RHOA
- CDC42-GDP: symbol sa134; levels 0-1; UniProt P60953 CDC42
- CDC42-GTP: symbol sa135; levels 0-1; UniProt P60953 CDC42
- PAK1: symbol sa136; levels 0-1; fixed; UniProt Q13153 PAK1
- ROCK1_phosphorylated_phosphorylated: symbol sa138; levels 0-1; UniProt Q13464 ROCK1
- PAK1_phosphorylated: symbol sa139; levels 0-1; UniProt Q13153 PAK1
- Apoptosis_phenotype: symbol sa140; levels 0-1
- Pro-caspase-3: symbol sa142; levels 0-1; fixed; UniProt P42574 CASP3
- BAX: symbol sa143; levels 0-1; fixed; UniProt Q07812 BAX
- BCL2_CELL: symbol sa145; levels 0-1; UniProt P10415 BCL2
- BCL2_Mitochondria: symbol sa147; levels 0-1; UniProt P10415 BCL2
- BAD_phosphorylated_phosphorylated: symbol sa149; levels 0-1; UniProt Q92934 BAD
- BAD: symbol sa150; levels 0-1; fixed; UniProt Q92934 BAD
- Migration_phenotype: symbol sa151; levels 0-1
- JAK2_phosphorylated_phosphorylated_phosphorylated: symbol sa152; levels 0-1; UniProt O60674 JAK2
- IRS1_phosphorylated_CELL: symbol sa154; levels 0-1; UniProt P35568 IRS1
- PTEN: symbol sa158; levels 0-1; fixed; UniProt P60484 PTEN
- PI3,4,5-P3_simple_molecule: symbol sa159; levels 0-1
- PI4,5-P2_simple_molecule: symbol sa160; levels 0-1
- PDPK1_phosphorylated_CELL: symbol sa162; levels 0-1; UniProt O15530 PDPK1
- PDPK1_phosphorylated_CELL_1: symbol sa163; levels 0-1; UniProt O15530 PDPK1
- PDPK1: symbol sa164; levels 0-1; fixed; UniProt O15530 PDPK1
- Protein synthesis_phenotype: symbol sa166; levels 0-1
- EIF4E: symbol sa167; levels 0-1; UniProt P06730 EIF4E
- 4E-BP1_phosphorylated: symbol sa168; levels 0-1; UniProt Q13541 EIF4EBP1
- RPS6_phosphorylated: symbol sa170; levels 0-1; UniProt P62753 RPS6
- p70S6K1_phosphorylated: symbol sa171; levels 0-1; UniProt P23443 RPS6KB1
- Rapamycin_drug: symbol sa172; levels 0-1; fixed
- PRAS40: symbol sa173; levels 0-1; UniProt Q96B36 AKT1S1
- RHEB-GTP: symbol sa174; levels 0-1; UniProt Q15382 RHEB
- PRAS40_phosphorylated_phosphorylated_phosphorylated_phosphorylated: symbol sa176; levels 0-1; UniProt Q96B36 AKT1S1
- RHEB-GDP: symbol sa177; levels 0-1; UniProt Q15382 RHEB
- Wortmannin_drug: symbol sa179; levels 0-1; fixed
- STAT3_phosphorylated_phosphorylated_CELL: symbol sa180; levels 0-1; UniProt Q9BXH2
- E-cadherin_CELL: symbol sa182; levels 0-1; UniProt P12830 CDH1
- _beta_-catenin_CELL: symbol sa183; levels 0-1; UniProt P35222 CTNNB1
- _beta_-catenin_CELL_1: symbol sa185; levels 0-1; UniProt P35222 CTNNB1
- SNAI1: symbol sa189; levels 0-1; fixed; UniProt O95863 SNAI1
- E-cadherin_CELL_1: symbol sa193; levels 0-1; UniProt P12830 CDH1
- E-cadherin_rna: symbol sa194; levels 0-1; Ensembl ENSG00000039068; GeneID 999
- SNAI1_phosphorylated: symbol sa197; levels 0-1; UniProt O95863 SNAI1
- GSK3_beta__phosphorylated: symbol sa198; levels 0-1; UniProt P49841 GSK3B
- GSK3_beta_: symbol sa199; levels 0-1; fixed; UniProt P49841 GSK3B
- MAPK1_phosphorylated_phosphorylated: symbol sa201; levels 0-1; UniProt P28482 MAPK1
- MAPK3_phosphorylated_phosphorylated: symbol sa203; levels 0-1; UniProt P27361 MAPK3
- MAP2K1_phosphorylated_phosphorylated: symbol sa204; levels 0-1; UniProt Q02750 MAP2K1
- MAP2K2_phosphorylated_phosphorylated: symbol sa205; levels 0-1; UniProt P36507 MAP2K2
- RSK1/2_phosphorylated_phosphorylated_phosphorylated: symbol sa211; levels 0-1; UniProt Q15418 RPS6KA1; UniProt P51812 RPS6KA3
- RSK1/2_phosphorylated_phosphorylated_phosphorylated_phosphorylated: symbol sa212; levels 0-1; UniProt Q15418 RPS6KA1; UniProt P51812 RPS6KA3
- RSK1/2_phosphorylated_phosphorylated_phosphorylated_phosphorylated_phosphorylated: symbol sa214; levels 0-1; UniProt Q15418 RPS6KA1; UniProt P51812 RPS6KA3
- MAPK1/3_phosphorylated_phosphorylated_CELL: symbol sa217; levels 0-1; UniProt P27361 MAPK3; UniProt P28482 MAPK1
- MAP2K4_phosphorylated_phosphorylated: symbol sa219; levels 0-1; UniProt P45985 MAP2K4
- MAP3K11_phosphorylated_phosphorylated: symbol sa221; levels 0-1; UniProt Q16584 MAP3K11
- MAPK8-10_phosphorylated_phosphorylated: symbol sa222; levels 0-1; UniProt P45983 MAPK8; UniProt P45984 MAPK9; UniProt P53779 MAPK10
- MAP2K6_phosphorylated_phosphorylated: symbol sa226; levels 0-1; UniProt P52564 MAP2K6
- p38MAPK_phosphorylated_phosphorylated: symbol sa227; levels 0-1; UniProt Q16539 MAPK14
- MAP2K5: symbol sa229; levels 0-1; UniProt Q13163 MAP2K5
- FOS: symbol sa233; levels 0-1; UniProt P01100 FOS
- FOS_phosphorylated_phosphorylated_phosphorylated_phosphorylated_phosphorylated_phosphorylated_CELL: symbol sa234; levels 0-1; UniProt P01100 FOS
- JUN: symbol sa236; levels 0-1; UniProt P05412 JUN
- RAF: symbol sa241; levels 0-1; fixed
- c-RAF / RAF1: symbol sa242; levels 0-1; UniProt P04049 RAF1
- B-Raf: symbol sa243; levels 0-1; UniProt P15056 BRAF
- A-Raf: symbol sa244; levels 0-1; UniProt P10398 ARAF
- STAT3_phosphorylated_phosphorylated_CELL_1: symbol sa323; levels 0-1; UniProt Q9BXH2
- STAT3_phosphorylated_phosphorylated_NUCLEUS: symbol sa325; levels 0-1; UniProt P40763 STAT3
- MAPK1/3_phosphorylated_phosphorylated_NUCLEUS: symbol sa326; levels 0-1; UniProt P27361 MAPK3; UniProt P28482 MAPK1
- RSK1/2_phosphorylated_phosphorylated_phosphorylated_phosphorylated_phosphorylated_phosphorylated: symbol sa329; levels 0-1; UniProt Q15418 RPS6KA1; UniProt P51812 RPS6KA3
- ATF2_phosphorylated_phosphorylated_NUCLEUS: symbol sa330; levels 0-1; UniProt P15336 ATF2
- CREB1_phosphorylated: symbol sa332; levels 0-1; UniProt P16220 CREB1
- ELK1: symbol sa333; levels 0-1; UniProt P19419 ELK1
- ELK1_phosphorylated: symbol sa334; levels 0-1; UniProt P19419 ELK1
- EGR1_phosphorylated: symbol sa336; levels 0-1; UniProt P18146 EGR1
- FOS_phosphorylated_phosphorylated_phosphorylated_phosphorylated_phosphorylated_phosphorylated_NUCLEUS: symbol sa337; levels 0-1; UniProt P01100 FOS
- JUN_phosphorylated_phosphorylated: symbol sa338; levels 0-1; UniProt P05412 JUN
- TCF7L2: symbol sa341; levels 0-1; fixed; UniProt P15884 TCF4
- SP3: symbol sa345; levels 0-1; UniProt Q02447 SP3
- SP1_phosphorylated: symbol sa346; levels 0-1; UniProt P08047 SP1
- MEF2: symbol sa354; levels 0-1; UniProt Q14814 MEF2D; UniProt Q06413 MEF2C; UniProt Q02080 MEF2B
- MEF2D: symbol sa355; levels 0-1; fixed; UniProt Q14814 MEF2D
- MEF2C: symbol sa356; levels 0-1; fixed; UniProt Q06413 MEF2C
- MEF2B: symbol sa357; levels 0-1; fixed; UniProt Q02080 MEF2B
- PAI2_rna: symbol sa390; levels 0-1; Ensembl ENSG00000197632; GeneID 5055
- HBEGF_rna: symbol sa408; levels 0-1; Ensembl ENSG00000113070; GeneID 1839
- TFF1_rna: symbol sa418; levels 0-1; Ensembl ENSG00000160182; GeneID 7031
- TFF2_rna: symbol sa420; levels 0-1; Ensembl ENSG00000160181; GeneID 7032
- VMAT2_rna: symbol sa422; levels 0-1; Ensembl ENSG00000165646; GeneID 6571
- CHGA_rna: symbol sa424; levels 0-1; Ensembl ENSG00000100604; GeneID 1113
- ICER: symbol sa441; levels 0-1; UniProt Q03060 CREM
- CCK1R: symbol sa449; levels 0-1; UniProt P32238 CCKAR
- Adenylate_br_ cyclase: symbol sa471; levels 0-1; UniProt Q08828 ADCY1
- cAMP_simple_molecule: symbol sa472; levels 0-1; CHEBI:17489
- ATP_simple_molecule: symbol sa473; levels 0-1; fixed; CHEBI:15422
- PDE: symbol sa477; levels 0-1; fixed; UniProt P54750 PDE1A
- G_beta_gamma_: symbol sa483; levels 0-1; UniProt P62873 GNB1; UniProt P59768 GNG2
- AKAP: symbol sa484; levels 0-1; fixed; UniProt Q92667 AKAP1
- Signal-pre-pro CCK: symbol sa495; levels 0-1; fixed; UniProt P06307 CCK
- Signalase: symbol sa496; levels 0-1; fixed
- Pre-pro CCK @ ER: symbol sa497; levels 0-1; UniProt P06307 CCK
- Protein tyrosine_br_ sulfotransferase: symbol sa498; levels 0-1; fixed; UniProt O60507 TPST1
- Pro CCK @ TGN_sulfated_sulfated_sulfated: symbol sa499; levels 0-1; UniProt P06307 CCK
- Pro-CCK_br_@ secretory granule_sulfated_sulfated_sulfated: symbol sa500; levels 0-1; UniProt P06307 CCK
- CCK-GRR_sulfated_sulfated_sulfated: symbol sa501; levels 0-1; UniProt P06307 CCK
- CCK-G_sulfated_sulfated_sulfated: symbol sa503; levels 0-1; UniProt P06307 CCK
- Amidating enzyme: symbol sa504; levels 0-1; fixed
- CCK-83: symbol sa506; levels 0-1; UniProt P06307 CCK
- CCK-58: symbol sa507; levels 0-1; UniProt P06307 CCK
- CCK-33: symbol sa512; levels 0-1; UniProt P06307 CCK
- CCK-8: symbol sa513; levels 0-1; UniProt P06307 CCK
- CCK-22: symbol sa514; levels 0-1; UniProt P06307 CCK
- Survival_phenotype: symbol sa515; levels 0-1
- Proliferation_phenotype: symbol sa516; levels 0-1
- FAK2: symbol sa519; levels 0-1; fixed; UniProt Q14289 PTK2B
- FAK2_phosphorylated: symbol sa520; levels 0-1; UniProt Q14289 PTK2B
- Dynamin: symbol sa554; levels 0-1; fixed; UniProt Q05193 DNM1
- AP2M1: symbol sa555; levels 0-1; fixed; UniProt Q96CW1 AP2M1
- Beta-arrestin-1/2: symbol sa556; levels 0-1; fixed; UniProt P01350 GAST; UniProt P32121 ARRB2
- G17_sulfated_Late endosome: symbol sa559; levels 0-1; UniProt P01350 GAST
- CCK2R: symbol sa563; levels 0-1; UniProt P32239 CCKBR
- Ca^2+_ion: symbol sa609; levels 0-1; CHEBI:39124
- TPC1/2: symbol sa610; levels 0-1; UniProt Q9ULQ1 TPCN1; UniProt Q8NHX9 TPCN2
- NAADP_simple_molecule: symbol sa611; levels 0-1
- Glucose_simple_molecule: symbol sa612; levels 0-1; fixed; CHEBI:17234
- NADP_simple_molecule: symbol sa614; levels 0-1; fixed; CHEBI:25523
- NAD^+_simple_molecule: symbol sa616; levels 0-1; fixed; CHEBI:15846
- CD38_CELL: symbol sa617; levels 0-1; UniProt P28907 CD38
- GMP_simple_molecule: symbol sa619; levels 0-1; fixed; CHEBI:17345
- cGMP_simple_molecule: symbol sa620; levels 0-1; CHEBI:16356
- cGK 1: symbol sa621; levels 0-1; UniProt Q13976 PRKG1
- Guanylate_br_ cyclase: symbol sa623; levels 0-1; UniProt Q02846 GUCY2D
- NO_simple_molecule: symbol sa625; levels 0-1; CHEBI:16480
- L-Citrulline_simple_molecule: symbol sa626; levels 0-1; CHEBI:16349
- NOS1: symbol sa628; levels 0-1; UniProt P29475 NOS1
- SHP-2_phosphorylated: symbol sa629; levels 0-1; UniProt Q06124 PTPN11
- L-Arg_simple_molecule: symbol sa630; levels 0-1; fixed; CHEBI:16467
- cADPR_simple_molecule: symbol sa632; levels 0-1
- SHP-2: symbol sa634; levels 0-1; fixed; UniProt Q06124 PTPN11
- _beta_-catenin_phosphorylated_CELL: symbol sa635; levels 0-1; UniProt P35222 CTNNB1
- _beta_-catenin_phosphorylated_phosphorylated_phosphorylated_phosphorylated: symbol sa636; levels 0-1; UniProt P35222 CTNNB1
- _beta_-catenin_phosphorylated_NUCLEUS: symbol sa637; levels 0-1; UniProt P35222 CTNNB1
- PKC_theta_: symbol sa642; levels 0-1; UniProt Q04759 PRKCQ
- PKC_theta__phosphorylated: symbol sa643; levels 0-1
- SRC_phosphorylated_phosphorylated: symbol sa677; levels 0-1; fixed; UniProt P12931 SRC
- PAK: symbol sa678; levels 0-1; fixed; UniProt Q13153 PAK1
- RAF1_phosphorylated_phosphorylated_phosphorylated_phosphorylated_phosphorylated: symbol sa679; levels 0-1; UniProt P04049 RAF1
- RAF1_phosphorylated_phosphorylated_phosphorylated: symbol sa680; levels 0-1; UniProt P04049 RAF1
- S/T kinase(s)_unknown: symbol sa682; levels 0-1; fixed
- CNKSR1: symbol sa683; levels 0-1; fixed; UniProt Q969H4 CNKSR1
- RAF1_phosphorylated: symbol sa684; levels 0-1; UniProt P04049 RAF1
- RAF1_phosphorylated_phosphorylated: symbol sa685; levels 0-1; UniProt P04049 RAF1
- RAF1_phosphorylated_phosphorylated_phosphorylated_phosphorylated_phosphorylated_phosphorylated_phosphorylated_phosphorylated: symbol sa686; levels 0-1; UniProt P04049 RAF1
- RAF1_phosphorylated_phosphorylated_phosphorylated_phosphorylated_phosphorylated_phosphorylated_phosphorylated_phosphorylated_phosphorylated: symbol sa687; levels 0-1; UniProt P04049 RAF1
- 14-3-3_br_beta_ / _alpha_: symbol sa693; levels 0-1; UniProt P31946 YWHAB
- MMP7_rna: symbol sa703; levels 0-1; Ensembl ENSG00000137673; GeneID 4316
- MMP9_rna: symbol sa709; levels 0-1; Ensembl ENSG00000100985; GeneID 4318
- CCND1_rna: symbol sa710; levels 0-1; Ensembl ENSG00000110092; GeneID 595
- MYC_rna: symbol sa711; levels 0-1; Ensembl ENSG00000136997; GeneID 4609
- HDC_rna: symbol sa718; levels 0-1; Ensembl ENSG00000140287; GeneID 3067
- COX2_rna: symbol sa721; levels 0-1; Ensembl ENSG00000073756; GeneID 5743
- IL8_rna: symbol sa722; levels 0-1; Ensembl ENSG00000169429; GeneID 3576
- HuR: symbol sa723; levels 0-1; UniProt Q15717 ELAVL1
- HuR_rna: symbol sa724; levels 0-1; Ensembl ENSG00000066044; GeneID 1994
- COX2: symbol sa726; levels 0-1; UniProt P35354 PTGS2
- HuR_phosphorylated_phosphorylated: symbol sa727; levels 0-1; UniProt Q15717 ELAVL1
- IL8: symbol sa728; levels 0-1; UniProt P10145 CXCL8
- NR4A1_rna: symbol sa734; levels 0-1; Ensembl ENSG00000123358; GeneID 3164
- PRKD2_phosphorylated_phosphorylated_phosphorylated: symbol sa735; levels 0-1; UniProt Q9BZL6 PRKD2
- PRKD2_phosphorylated_phosphorylated_phosphorylated_phosphorylated: symbol sa736; levels 0-1; UniProt Q9BZL6 PRKD2
- CK1_delta_/_epsilon_: symbol sa737; levels 0-1; fixed; UniProt P48730 CSNK1D; UniProt P49674 CSNK1E
- HDAC7: symbol sa738; levels 0-1; fixed; UniProt Q8WUI4 HDAC7
- HDAC7_phosphorylated: symbol sa740; levels 0-1; UniProt Q8WUI4 HDAC7
- CXCL1_rna: symbol sa742; levels 0-1; Ensembl ENSG00000163739; GeneID 2919
- SRF_phosphorylated_NUCLEUS: symbol sa746; levels 0-1; UniProt P11831 SRF
- SRF_phosphorylated_NUCLEUS_1: symbol sa747; levels 0-1; UniProt P11831 SRF
- ATF2_phosphorylated_phosphorylated_CELL: symbol sa753; levels 0-1; UniProt P15336 ATF2
- JUN_rna: symbol sa755; levels 0-1; GeneID 3725; Ensembl ENSG00000177606
- GCG_rna: symbol sa761; levels 0-1; Ensembl ENSG00000115263; GeneID 2641
- ACAT1_rna: symbol sa762; levels 0-1; Ensembl ENSG00000075239; GeneID 38
- CETP: symbol sa763; levels 0-1; UniProt P11597 CETP
- Cell growth_br_ and proliferation_phenotype: symbol sa765; levels 0-1
- Inflammatory_br_ response_phenotype: symbol sa771; levels 0-1
- Progastrin_br_@Golgi_sulfated: symbol sa772; levels 0-1
- RGS2: symbol sa777; levels 0-1; fixed; UniProt P41220 RGS2
- PPAR_gamma__phosphorylated: symbol sa779; levels 0-1; UniProt P37231 PPARG
- p190RhoGEF: symbol sa784; levels 0-1; fixed; UniProt Q8N1W1 ARHGEF28
- ODC1: symbol sa787; levels 0-1; UniProt P11926 ODC1; Ensembl ENSG00000115758; GeneID 4953
- CCK_sulfated_sulfated_sulfated_default_compartment: symbol sa789; levels 0-1; UniProt P06307 CCK
- MOB1_rna: symbol sa794; levels 0-1; Ensembl ENSG00000114978; GeneID 55233
- CALCA_rna: symbol sa797; levels 0-1; Ensembl ENSG00000262933; GeneID 796
- CXCL2_rna: symbol sa800; levels 0-1; Ensembl ENSG00000081041; GeneID 2920
- TAC1_rna: symbol sa804; levels 0-1; Ensembl ENSG00000006128; GeneID 6863
- TACR1_rna: symbol sa808; levels 0-1; Ensembl ENSG00000115353; GeneID 6869
- RYR1/2/3: symbol sa813; levels 0-1; UniProt P21817 RYR1; UniProt Q92736 RYR2; UniProt Q15413 RYR3
- SHC: symbol sa818; levels 0-1; fixed
- IRS1_phosphorylated_CELL_1: symbol sa819; levels 0-1; UniProt P35568 IRS1
- TRAF6: symbol sa820; levels 0-1; UniProt Q9Y4K3 TRAF6
- MEN1: symbol sa821; levels 0-1; fixed; UniProt O00255 MEN1
- FOS_rna: symbol sa822; levels 0-1; GeneID 2353; Ensembl ENSG00000170345
- MCL1_rna: symbol sa823; levels 0-1; GeneID 4170; Ensembl ENSG00000143384
- PLA2_phosphorylated_phosphorylated_CELL: symbol sa825; levels 0-1; UniProt P47712 PLA2G4A
- PLA2_phosphorylated_phosphorylated_CELL_1: symbol sa827; levels 0-1; UniProt P47712 PLA2G4A
- AA_simple_molecule: symbol sa828; levels 0-1; CHEBI:15843